Organism: Pseudomonas aeruginosa PAO1
Source: Abasy Atlas
Method: natural decomposition of the regulatory network into locally independent modules

Genes:
- PA2634: isocitrate lyase
- PA5438

Regulatory module: Module M12: glyoxylate cycle
Enriched processes: glyoxylate cycle (GO:0006097, q = 2.1e-02); negative regulation of single-species biofilm formation on inanimate substrate (GO:1900232, q = 3.8e-02)
